Possible Homo sapiens genes, matched automatically to the figure's text: ATF4, FIS1, TBC1D15, VDAC1, OPA1, FUNDC1, PINK1, GBA1, TFEB

Caption: a–d Mitochondria–lysosomal communications under physiological conditions: under mitochondrial proteotoxic stress, lysosomal v-ATPase–mTORC1 signaling is activated and directly phosphorylates the transcription factor ATF4, inducing UPRmt (a). Mitochondria and lysosomes form MLCs to coordinate organelle remodeling and metabolite exchange. At these contacts, the outer mitochondrial membrane protein Fis1 recruits the Rab7 GTPase-activating protein TBC1D15, driving Rab7-GTP hydrolysis and untethering the two organelles. Concurrently, lysosomal Ca2+ released via the TRPML1 channel is taken up by mitochondria through VDAC1 channels at MLC interfaces, which stimulates mitochondrial metabolic activity (b). Mitochondrial quality control is maintained through mitophagy. This involves several signaling pathways including the OPA1–FUNDC1–DRP1 axis, wherein stress-induced dissociation of the mitophagy receptor FUNDC1 from OPA1 facilitates DRP1-mediated mitochondrial fission and subsequent autophagosome recruitment. Another prominent pathway involves PINK1 and Parkin, where a mild depolarization of mitochondrial membrane potential (Δψm) stabilizes PINK1 on the outer mitochondrial membrane, initiating Parkin recruitment and subsequent ubiquitin-dependent mitophagy through adaptor proteins such as OPTN (c). Mitochondria and lysosomes interact together via metabolite-mediated signaling mechanisms, including mtROS-TRPML1 activation, which leads to the TFEB-mediated lysosomal biogenesis, and NAD+ depletion, which causes V-ATPase dysfunction and lysosomal impairment (d). e–g Mitochondria–lysosomal communications under pathological conditions. In healthy cells, growth signals activate lysosomal mTORC1 to stimulate nutrient-induced mitochondrial activation (NiMA), enhancing mitochondrial respiration and ATP production. In AD, oligomeric Aβ disrupts this lysosome-to-mitochondria signaling to abrogate NiMA. Meanwhile, tau pathology induces an acute hyperpolarization of the Δψm, which prevents PINK1 accumulation on mitochondria and thereby impairs the PINK1–Parkin-mediated mitophagy (e). In PD, loss-of-function mutations in GBA1 lead to glucosylceramide (GlcCer) accumulation in lysosomes, disrupting lysosomal integrity and impairing MLCs dynamics. The ensuing failure of metabolite exchange and organelle crosstalk leads to mitochondrial dysfunction, characterized by a reduced Δψm and ATP synthesis along with elevated ROS and cytochrome c release, ultimately triggering cell death. In addition, defects in the PINK1–Parkin pathway substantially impair selective mitochondrial clearance, exacerbating mitochondrial dysfunction and secondarily triggering lysosomal impairment, thus reinforcing a pathological cycle (f). DRP1 partners with Fis1 to execute mitochondrial fission. In HD, mHtt aberrantly interacts with and hyperactivates DRP1, driving excessive mitochondrial fragmentation. The overabundance of fragmented mitochondria overwhelms the autophagic-lysosomal degradation capacity, contributing to neuronal dysfunction and degeneration (g)
Paper: Failure of lysosomal acidification and endomembrane network in neurodegeneration. Seo-Hyun Kim, et al. Exp Mol Med. 2025 Nov;57(11). PMC12686521, F3
Pathway figure: Mitochondria–lysosomal communications in MLCs under physiological and pathological conditions
